N(7)-methylguanine-tRNA biosynthesis in Shewanella sp. (strain ANA-3)

Class: tRNA modification

Member: tRNA (guanine-N(7)-)-methyltransferase, gene trmB (Shewana3_1182), UniProt A0KUE8, EC 2.1.1.33
  guanosine(46) in tRNA + S-adenosyl-L-methionine = N(7)-methylguanosine(46) in tRNA + S-adenosyl-L-homocysteine [RHEA:42708]
  Evidence for the pathway: by sequence model
